Regulator: RPH1
Species: Saccharomyces cerevisiae S288C
Database: Saccharomyces Genome Database
Regulator gene: YER169W, Rph1p

Targets (34):
- UGA2 (YBR006W), succinate-semialdehyde dehydrogenase (NAD(P)(+)): microarray RNA expression level
- HSP30 (YCR021C), Hsp30p: microarray RNA expression level
- YCR102C, uncharacterized protein: chromatin immunoprecipitation-chip, cellular response to heat
- CPR1 (YDR155C), peptidylprolyl isomerase CPR1: chromatin immunoprecipitation-chip
- RPA14 (YDR156W), DNA-directed RNA polymerase I subunit RPA14: chromatin immunoprecipitation-chip, cellular response to heat; chromatin immunoprecipitation-chip
- SNA2 (YDR525W-A), Sna2p: chromatin immunoprecipitation-chip, cellular response to heat
- BTN2 (YGR142W), Btn2p: microarray RNA expression level
- ARO9 (YHR137W), aromatic-amino-acid:2-oxoglutarate transaminase: microarray RNA expression level
- TIR3 (YIL011W), Tir3p: chromatin immunoprecipitation-chip, cellular response to heat
- YAP5 (YIR018W), Yap5p: chromatin immunoprecipitation-chip, cellular response to heat
- HYR1 (YIR037W), peroxiredoxin HYR1: microarray RNA expression level
- SFK1 (YKL051W), Sfk1p: chromatin immunoprecipitation-chip, cellular response to heat
- APE1 (YKL103C), metalloaminopeptidase APE1: microarray RNA expression level
- YLR162W, uncharacterized protein: microarray RNA expression level
- IDP2 (YLR174W), isocitrate dehydrogenase (NADP(+)) IDP2: chromatin immunoprecipitation-chip, cellular response to heat
- NCW2 (YLR194C), Ncw2p: microarray RNA expression level
- COA4 (YLR218C), Coa4p: microarray RNA expression level
- YLR297W, uncharacterized protein: microarray RNA expression level
- ATG33 (YLR356W), Atg33p: microarray RNA expression level
- HOF1 (YMR032W), formin-binding protein HOF1: chromatin immunoprecipitation-chip, cellular response to heat
- AAC1 (YMR056C), ADP/ATP carrier protein AAC1: chromatin immunoprecipitation-chip, cellular response to heat
- DIA1 (YMR316W), Dia1p: microarray RNA expression level
- IDH1 (YNL037C), isocitrate dehydrogenase (NAD(+)) IDH1: microarray RNA expression level
- AQR1 (YNL065W), Aqr1p: microarray RNA expression level
- YGP1 (YNL160W), Ygp1p: microarray RNA expression level
- EGT2 (YNL327W), Egt2p: chromatin immunoprecipitation-chip, cellular response to heat
- CMK2 (YOL016C), calmodulin-dependent protein kinase CMK2: microarray RNA expression level
- RPL25 (YOL127W), 60S ribosomal protein uL23 RPL25: chromatin immunoprecipitation-chip, cellular response to heat
- TPO4 (YOR273C), Tpo4p: microarray RNA expression level
- FIT2 (YOR382W), Fit2p: microarray RNA expression level
- FIT3 (YOR383C), Fit3p: microarray RNA expression level
- YOR385W, uncharacterized protein: microarray RNA expression level
- TMH18 (YPR098C), Tmh18p: microarray RNA expression level
- BET2 (YPR176C), Rab geranylgeranyltransferase BET2: microarray RNA expression level
